MNXR173418: R05998

Reaction: a ganglioside GD1b (d18:1(4E)) (MNXM1103866) + N-acetyl-beta-neuraminate (MNXM1106047) = a ganglioside GT1b (d18:1(4E)) (MNXM732820) + H2O (WATER)
Not balanced or not checked.
Compounds:
- a ganglioside GD1b (d18:1(4E)) (MNXM1103866; chebi:87785), C67H111N4O39*, charge -2, SMILES [*]C(=O)N[C@@H](CO[C@@H]1O[C@H](CO)[C@@H](O[C@@H]2O[C@H](CO)[C@H](O[C@@H]3O[C@H](CO)[C@H](O)[C@H](O[C@@H]4O[C@H](CO)[C@H](O)[C@H](O)[C@H]4O)[C@H]3NC(C)=O)[C@H](O[C@]3(C(=O)[O-])C[C@H](O)[C@@H](NC(C)=O)[C@H]([C@H](O)[C@@H](CO)O[C@]4(C(=O)[O-])C[C@H](O)[C@@H](NC(C)=O)[C@H]([C@H](O)[C@H](O)CO)O4)O3)[C@H]2O)[C@H](O)[C@H]1O)[C@H](O)/C=C/CCCCCCCCCCCCC
- N-acetyl-beta-neuraminate (MNXM1106047; chebi:58705), C11H18NO9, charge -1, SMILES CC(=O)N[C@H]1[C@H]([C@H](O)[C@H](O)CO)O[C@](O)(C(=O)[O-])C[C@@H]1O
- a ganglioside GT1b (d18:1(4E)) (MNXM732820; chebi:78452), C78H127N5O47*, charge -3, SMILES [*]C(=O)N[C@@H](CO[C@@H]1O[C@H](CO)[C@@H](O[C@@H]2O[C@H](CO)[C@H](O[C@@H]3O[C@H](CO)[C@H](O)[C@H](O[C@@H]4O[C@H](CO)[C@H](O)[C@H](O[C@]5(C(=O)[O-])C[C@H](O)[C@@H](NC(C)=O)[C@H]([C@H](O)[C@H](O)CO)O5)[C@H]4O)[C@H]3NC(C)=O)[C@H](O[C@]3(C(=O)[O-])C[C@H](O)[C@@H](NC(C)=O)[C@H]([C@H](O)[C@@H](CO)O[C@]4(C(=O)[O-])C[C@H](O)[C@@H](NC(C)=O)[C@H]([C@H](O)[C@H](O)CO)O4)O3)[C@H]2O)[C@H](O)[C@H]1O)[C@H](O)/C=C/CCCCCCCCCCCCC
- H2O (WATER; mnx:WATER), H2O, charge 0, SMILES [H]O[H]
EC numbers: 3.2.1.18 (exo-alpha-sialidase)

The same reaction in each source database:
- ModelSEED rxn15518 (R05998): H2O + GT1b = GD1b + N-Acetyl-beta-neuraminate
